Signed pathway graph from Reactome. Organism: Homo sapiens.

- ATP activates or gives rise to (+) ATF1; ADP; CREB1
- RPS6KA5 activates or gives rise to (+) CREB1; ATF1
- ATF1 activates or gives rise to (+) ADP
- MAPKAPK2 activates or gives rise to (+) ADP
- Phospho-Ribosomal protein S6 kinase activates or gives rise to (+) CREB1
- CREB1 activates or gives rise to (+) ADP; CREB1

Genes (4): ATF1, CREB1, MAPKAPK2, RPS6KA5

Pathway: CREB phosphorylation